Reaction: (S)-malate + C15602 = a quinol + oxaloacetate
Not balanced or not checked.

The same reaction in each source database:
- ModelSEED: L-Malate + C15602 = Oxaloacetate + p-Hydroquinone

Names: (S)-malate:quinone oxidoreductase

Source identifiers: ModelSEED rxn39263
MetaNetX MNXR182859
